Caption: Schematic representation of the main modulations, at the metabolite and transcript levels, of the phenolamide biosynthesis in response to the herbivory of T. absoluta. Genes in orange were shown to be up-regulated upon T. absoluta herbivory through RNAseq and/or qPCR. The three phenolamide categories in red were shown to be over-accumulated upon T. absoluta herbivory. The blue arrows in solid line represent metabolic steps in the phenylpropanoid and polyamine/monoamine pathways. The light-blue arrows in dashed lines connect the phenylpropanoid and polyamine/monoamine substrates to lead to the synthesis of the three categories of phenolamides catalyzed by three types of enzymes, THT, PHT and a yet unknown enzyme. ADC, arginine decarboxylase; ODC, ornithine decarboxylase; SPDS, spermidine synthase; SPMS, spermine synthase; PAL, phenylalanine ammonia lyase; C4H, cinnamate-4-hydroxylase; 4CL, 4-coumarate CoEnzyme A ligase; HCT, hydroxycinnamoyl quinate/shikimate hydroxycinnamoyl transferase; C3′H, coumaroyl-3′-hydroxylase; HQT, hydroxycinnamoyl quinate hydroxycinnamoyl transferase; TYDC, tyrosine decarboxylase; PHT, putrescine hydroxycinnamoyl transferase; THT, tyramine hydroxycinnamoyl transferase.
Paper: Transcriptomics and Metabolomics Analyses Reveal High Induction of the Phenolamide Pathway in Tomato Plants Attacked by the Leafminer Tuta absoluta. Marwa Roumani, et al. Metabolites. 2022 Jun;12(6):484. PMC9230075, F7
Pathway figure: Transcriptomics and Metabolomics Analyses Reveal High Induction of the Phenolamide Pathway in Tomato Plants Attacked by the Leafminer Tuta absoluta
